Role of Nrf2 in NAFLD
The Role of Nrf2 in Liver Disease: Novel Molecular Mechanisms and Therapeutic Approaches. Dongwei Xu, et al. Front Pharmacol. 2018;9:1428. PMC6331455, F4

Role of Nrf2 in NAFLD. Multiple studies have shown that several pathways could activate Nrf2 and inhibit NAFLD and NASH including scutellarin-PPARγ/PGC1α-Nrf2-HO-1/NQO1/GST pathway; green tea extract and ezetimibe activated Nrf2 pathway; osteocalcin activated Nrf2 and subsequently inhibited JNK pathway.

Text mining of the figure suggests these Homo sapiens genes: GSTM3, GSTM4, GSTO2, GSTA1, GSTA2, GSTO1, GSTA3, GSTA4, GSTM1, GSTM2, PPARGC1A, GSTA5, GSTK1, GSTZ1, GSTP1, HMOX1, MAPK8, GSTT2B, MAPK10, GSTM5, GSTT2, MAPK9
